Left side:
- beta-muricholate [β-muricholate]: CHEBI:134119; formula C24H39O5, charge -1; SMILES C[C@H](CCC(=O)[O-])[C@H]1CC[C@H]2[C@@H]3[C@@H](O)[C@@H](O)[C@@H]4C[C@H](O)CC[C@]4(C)[C@H]3CC[C@]12C
- allodeoxycholoyl-CoA [allodeoxycholoyl-CoA(4−)]: CHEBI:137664; formula C45H70N7O19P3S, charge -4; SMILES C[C@H](CCC(=O)SCCNC(=O)CCNC(=O)[C@H](O)C(C)(C)COP(=O)([O-])OP(=O)([O-])OC[C@H]1O[C@@H](n2cnc3c(N)ncnc32)[C@H](O)[C@@H]1OP(=O)([O-])[O-])[C@H]1CC[C@H]2[C@@H]3CC[C@H]4C[C@H](O)CC[C@]4(C)[C@H]3C[C@H](O)[C@]12C
Right side:
- beta-muricholoyl-CoA [β-muricholoyl-CoA(4−)]: CHEBI:137668; formula C45H70N7O20P3S, charge -4; SMILES C[C@H](CCC(=O)SCCNC(=O)CCNC(=O)[C@H](O)C(C)(C)COP(=O)([O-])OP(=O)([O-])OC[C@H]1O[C@@H](n2cnc3c(N)ncnc32)[C@H](O)[C@@H]1OP(=O)([O-])[O-])[C@H]1CC[C@H]2[C@@H]3[C@@H](O)[C@@H](O)[C@@H]4C[C@H](O)CC[C@]4(C)[C@H]3CC[C@]12C
- allodeoxycholate: CHEBI:137662; formula C24H39O4, charge -1; SMILES C[C@H](CCC(=O)[O-])[C@H]1CC[C@H]2[C@@H]3CC[C@H]4C[C@H](O)CC[C@]4(C)[C@H]3C[C@H](O)[C@]12C
Reaction SMILES (left to right): [H][C@@]12CC[C@]([H])([C@H](C)CCC(=O)[O-])[C@@]1(C)CC[C@]1([H])[C@@]3(C)CC[C@@H](O)C[C@@]3([H])[C@H](O)[C@H](O)[C@@]21[H].[H][C@@]12CC[C@]3([H])[C@]([H])(C[C@H](O)[C@@]4(C)[C@@]3([H])CC[C@]4([H])[C@]([H])(C)CCC(=O)SCCNC(=O)CCNC(=O)[C@H](O)C(C)(C)COP(=O)([O-])OP(=O)([O-])OC[C@H]3O[C@@H](N4C=NC5=C4N=CN=C5N)[C@H](O)[C@@H]3OP(=O)([O-])[O-])[C@@]1(C)CC[C@@H](O)C2>>[H][C@]1([C@]([H])(C)CCC(=O)SCCNC(=O)CCNC(=O)[C@H](O)C(C)(C)COP(=O)([O-])OP(=O)([O-])OC[C@H]2O[C@@H](N3C=NC4=C3N=CN=C4N)[C@H](O)[C@@H]2OP(=O)([O-])[O-])CC[C@]2([H])[C@]1(C)CC[C@]1([H])[C@@]3(C)CC[C@@H](O)C[C@@]3([H])[C@H](O)[C@H](O)[C@@]21[H].[H][C@@]12CC[C@]3([H])[C@]([H])(C[C@H](O)[C@@]4(C)[C@@]3([H])CC[C@]4([H])[C@H](C)CCC(=O)[O-])[C@@]1(C)CC[C@@H](O)C2
Status: approved, chemically balanced.

Enzymes curated in Swiss-Prot (1 proteins, 1 organisms):
- Clostridium scindens (strain JCM 10418 / VPI 12708): baiF, Bile acid CoA-transferase BaiF (P19413; physiological direction left-to-right; experimental; PMID:22021638)

Literature: PMID:22021638

These participants make up RHEA:53788: beta-muricholate + allodeoxycholoyl-CoA = beta-muricholoyl-CoA + allodeoxycholate
